Benzhydrocodone and acetaminophen
KEGG drug D11628
Also called: Apadaz (TN)

Properties:
Component: Acetaminophen, (Benzhydrocodone hydrochloride | Benzhydrocodone)

Efficacy:
Analgesic

Metabolism:
Enzyme: CYP2D6, CYP3A4

Class:
Metabolizing enzyme substrate
DG01644  CYP2D6 substrate
DG01633  CYP3A/CYP3A4 substrate
DG02913  CYP3A4 substrate

Classification:
USP drug classification > Analgesics > Analgesics Combinations/ Other > Acetaminophen/ Benzhydrocodone Hydrochloride
Drug groups > Metabolizing enzyme substrate > DG01644  CYP2D6 substrate
Drug groups > Metabolizing enzyme substrate > DG01633  CYP3A/CYP3A4 substrate > DG02913  CYP3A4 substrate
Drug metabolizing enzymes and transporters [br08309.html] > Drug metabolizing enzymes

Comment:
Management of acute pain severe enough to require an opioid analgesic
Product: D11628<US>

Cross-references:
PubChem: 405226495
